# RUMGNA_00848 - Clostridia-3

Organism: Clostridia-3
Source: RegPrecise 3
Regulator type: Transcription factor
Genomes: Ruminococcus gnavus ATCC 29149 (3 genes); Bacteroides pectinophilus ATCC 43243 (3 genes); Eubacterium rectale ATCC 33656 (7 genes); Eubacterium eligens ATCC 27750 (3 genes); Clostridiales bacterium 1_7_47_FAA (3 genes)
Most common sites: TTTACAAACTGTACATATTTGATATTGACAGTAATTACA, CGTACATACTGTATATAGTGTGTATATACGGATGATGCG, ACACCATGATGTATATAGTGTATATATAACACATAAACA, TGTATATAGTGTATATATAACACATAAACAGTTGATAAA, CGTTTGCCTTGAATATAATGTACTTGTACGATAAGTACA, TGAATATAATGTACTTGTACGATAAGTACATTAAAGAAC

Regulated gene orthologs, most conserved first:
- RUMGNA_00848 (Transcriptional regulator, GntR family): 5 of 5 genomes (RUMGNA_00848, BACPEC_02167, EUBREC_2159, EUBELI_01751, Cbac1_010100016778)
- BH0652 (ABC-type multidrug transport system, ATPase component): 5 of 5 genomes (RUMGNA_00847, BACPEC_02168, EUBREC_2158, EUBELI_01750, Cbac1_010100016773)
- BH0653 (ABC-type multidrug transport system, permease component): 5 of 5 genomes (RUMGNA_00846, BACPEC_02169, EUBREC_2157, EUBELI_01749, Cbac1_010100016768)

Biological process: Multidrug resistance; Multidrug efflux
Regulator family: GntR/Others
